# Renin (gene REN, UniProt P60016, HMDBP12597); also called Angiotensinogenase

Organism: Pan troglodytes
EC: 3.4.23.15
Specific function: Renin is a highly specific endopeptidase, whose only known function is to generate angiotensin I from angiotensinogen in the plasma, initiating a cascade of reactions that produce an elevation of blood pressure and increased sodium retention by the kidney.
Domains: A1_Propeptide; (PF07966), Asp (PF00026)

## Associated metabolites
Angiotensinogen

## Gene Ontology
Cellular component: membrane; extracellular region
Molecular function: aspartic-type endopeptidase activity

## References
PMID 11013071